Equation: [6)-beta-D-fructofuranosyl-(2->](n) alpha-D-glucopyranoside + sucrose = [6)-beta-D-fructofuranosyl-(2->](n+1) alpha-D-glucopyranoside + D-glucose
Left side:
- [6)-beta-D-fructofuranosyl-(2->](n) alpha-D-glucopyranoside: POLYMER:13093; formula C7H14O5(C6H10O5)n, charge (0)(0)n; polymer of CHEBI:134464
- sucrose: CHEBI:17992; formula C12H22O11, charge 0; SMILES OC[C@H]1O[C@@](CO)(O[C@H]2O[C@H](CO)[C@@H](O)[C@H](O)[C@H]2O)[C@@H](O)[C@@H]1O
Right side:
- [6)-beta-D-fructofuranosyl-(2->](n+1) alpha-D-glucopyranoside: POLYMER:13094; formula C7H14O5(C6H10O5)n+1, charge (0)(0)n+1; polymer of CHEBI:134464
- D-glucose [D-glucopyranose]: CHEBI:4167; formula C6H12O6, charge 0; SMILES OC[C@H]1OC(O)[C@H](O)[C@@H](O)[C@@H]1O
Status: approved, chemically balanced.

Enzymes curated in Swiss-Prot (17 proteins, 14 organisms):
- Bacillus subtilis (strain 168): sacB (P05655; experimental; PMID:14517548, PMID:18596022, PMID:32553967, PMID:33303628, PMID:4206083)
- Erwinia amylovora (Fire blight bacteria): lsc (Q46654; experimental)
- Fructilactobacillus sanfranciscensis (Lactobacillus sanfranciscensis): levS (Q70XJ9; experimental; PMID:15735966)
- Gluconacetobacter diazotrophicus (Acetobacter diazotrophicus): lsdA (Q43998; experimental; PMID:15869470, PMID:7619044)
- Lactobacillus gasseri: levG (D3WYW0; experimental; PMID:20075040)
- Pseudomonas savastanoi pv. glycinea (Pseudomonas syringae pv. glycinea): lscA (O52408; experimental; PMID:11344135, PMID:9726857); lscB (Q71RT3; experimental; PMID:11344135); lscC (Q93TM1; experimental; PMID:11344135)
- Pseudomonas savastanoi pv. phaseolicola (Pseudomonas syringae pv. phaseolicola): lsc (O68609; experimental; PMID:9726857)
- Pseudomonas syringae pv. actinidiae: lscbeta (A0A2V0R8Q9; experimental; PMID:33675829); lscgamma (A0A2V0R8Y2; experimental; PMID:33675829)
- Rahnella aquatilis (strain ATCC 33071 / DSM 4594 / JCM 1683 / NBRC 105701 / NCIMB 13365 / CIP 78.65): lsrA (O54435; experimental; PMID:9928133)
- Zymomonas mobilis subsp. mobilis (strain ATCC 10988 / DSM 424 / LMG 404 / NCIMB 8938 / NRRL B-806 / ZM1): sacB (F8DT26; experimental)
- Zymomonas mobilis subsp. mobilis (strain ATCC 31821 / ZM4 / CP4): sacB (P0DJA3; experimental; PMID:12359071)
- Bacillus amyloliquefaciens (Bacillus velezensis): sacB (P21130; by similarity)
- Streptococcus mutans serotype c (strain ATCC 700610 / UA159): ftf (P11701; curator inference; PMID:2828325)
- Streptococcus salivarius: ftf (Q55242; curator inference; PMID:8331080)

Literature: PMID:13363847, PMID:15735966, PMID:20075040, PMID:5940635, PMID:14517548

Enzyme classification: EC 2.4.1.10, levansucrase
Gene Ontology function: GO:0050053 levansucrase activity
Cross-references: MetaCyc LEVANSUCRASE-RXN; KEGG R05140
Rhea entry RHEA:13653.
